A compound

Properties:
Formula: C20H24O6
Exact mass: 360.1573
Mol weight: 360.40

Name of this compound: Dibenzo-18-crown-6
KEGG compound C14289

Cross-references:
CAS: 14187-32-7
PubChem: 17395289
NIKKAJI: J14.747H
